Automatic matches of the figure's words to Homo sapiens gene names (unchecked): NCSTN, IFNG, CD4, KLF4

Caption: Model for the synergistic relationship between Staphylococcus aureus-induced NF-κB elevation and NCSTN/MAPK/KLF4 signaling pathway in the pathophysiology of acne inversa (AI), and the overexpression mechanism of Cat S in AI epidermis. The green arrow represents down-regulation, whereas the red arrow represents up-regulation.
Paper: Inflammatory loop involving Staphylococcus aureus, IL-36γ, and cathepsin S drives immunity disorders in familial acne inversa keratinocytes. Yuanyuan Zhang, et al. Heliyon. 2024 Jun 15;10(11):e31509. PMC11214400, F6
Pathway figure: Inflammatory loop involving Staphylococcus aureus, IL-36G, and cathepsin S drives immunity disorders in familial acne inversa keratinocytes
